Reaction catalysed:
- Co(I)-[dimethylamine-specific corrinoid protein] + dimethylamine + H(+) = methyl-Co(III)-[dimethylamine-specific corrinoid protein] + methylamine
Rhea reactions: Co(I)-[dimethylamine-specific corrinoid protein] + dimethylamine + H(+) = methyl-Co(III)-[dimethylamine-specific corrinoid protein] + methylamine (RHEA:41175)
Pathways recorded on its proteins:
- One-carbon metabolism; methanogenesis from dimethylamine (11)

Swiss-Prot proteins (11 in 4 organisms):
- Methanosarcina acetivorans (strain ATCC 35395 / DSM 2834 / JCM 12185 / C2A): mtbB1 (Q8TTA5), mtbB2 (Q8TS72), mtbB3 (Q8TN68)
- Methanosarcina barkeri: mtbB1 (O93661), mtbB2 (Q9P9N0), mtbB3 (Q9P9M9)
- Methanosarcina barkeri (strain Fusaro / DSM 804): mtbB1 (P0C0W5), mtbB2 (P0C0W6)
- Methanosarcina mazei (strain ATCC BAA-159 / DSM 3647 / Goe1 / Go1 / JCM 11833 / OCM 88) (Methanosarcina frisia): mtbB1 (P58970), mtbB2 (P58971), mtbB3 (P58972)

This is EC 2.1.1.249, [dimethylamine--corrinoid protein] Co-methyltransferase.
Other names: dimethylamine methyltransferase
Class: Transferases (EC 2.-.-.-) > Transferring one-carbon groups (EC 2.1.-.-) > Methyltransferases (EC 2.1.1.-)
Comments:
- The enzyme, which catalyzes the transfer of a methyl group from dimethylamine to a dimethylamine-specific corrinoid protein (MtbC), is involved in methanogenesis from dimethylamine.
- The enzyme contains the unusual amino acid pyrrolysine.
- Methylation of the corrinoid protein requires the central cobalt to be in the Co(I) state.
- During methylation the cobalt is oxidized to the Co(III) state.
- The methylated corrinoid protein is substrate for EC 2.1.1.247.
